Gluconeogenesis in Clostridium perfringens (strain ATCC 13124 / DSM 756 / JCM 1290 / NCIMB 6125 / NCTC 8237 / Type A)

Class: Carbohydrate biosynthesis

Member: Glucose-6-phosphate isomerase, gene pgi (CPF_2549), UniProt Q0TN51, EC 5.3.1.9
  alpha-D-glucose 6-phosphate = beta-D-fructose 6-phosphate [RHEA:11816]
  Location: Cytoplasm
  Function: Catalyzes the reversible isomerization of glucose-6-phosphate to fructose-6-phosphate.
  Evidence for the pathway: by sequence model
Member: Triosephosphate isomerase, gene tpiA (CPF_1509), UniProt Q0TQY8, EC 5.3.1.1
  D-glyceraldehyde 3-phosphate = dihydroxyacetone phosphate [RHEA:18585]
  Location: Cytoplasm
  Function: Involved in the gluconeogenesis. Catalyzes stereospecifically the conversion of dihydroxyacetone phosphate (DHAP) to D-glyceraldehyde-3-phosphate (G3P).
  Evidence for the pathway: by sequence model
